Proposed formyl-THF synthesis pathway in the presence and absence of formate
Elimination of formate production in Clostridium thermocellum. Thomas Rydzak, et al. J Ind Microbiol Biotechnol. 2015;42(9):1263-1272. PMC4536278, F5

Proposed formyl-THF synthesis pathway in the presence and absence of formate. Formyl-THF may be synthesized directly from formate via formate-THF ligase (Fhs). In the absence of formate, we propose that serine is a precursor for formyl-THF synthesis. While no annotated phosphoserine phosphatase (PSPH) or serine-pyruvate aminotransferase (SPT) is annotated in C.thermocellum, alanine-glyoxylate transaminase (AGAT) may function as a SPT. Annotated gene numbers (Clo1313) are indicated in brackets. Enzyme E.C. numbers are provided for enzymes which are not annotated in C. thermocellum. THF tetrahydrofolate; GK glycerate kinase; GDH glycerate dehydrogenase; PGDH 3-phosphoglycerate dehydrogenase; PSAT phosphoserine aminotransferase); SGAT serine-glyoxylate aminotransferase; GlyA serine hydroxymethyltransferase; MetF methylene-THF reductase; FolD bifunctional methylene-THF dehydrogenase/methylene-THF cyclohydrolase; Pfl pyruvate:formate lyase
